FAM135A (Homo sapiens): relations recorded in Comparative Toxicogenomics Database
This database curates links between chemicals and genes. Its gene-to-gene pairs are inferred by rule, often only because both genes are linked to the same chemical, so the cited papers may not show a direct effect.

FAM135A has its expression controlled by NOG [PMID 27188386].
FAM135A is affected by FR900359 [PMID 37730182]; Lactic Acid [PMID 30851411]; Resveratrol [PMID 26667767]; aflatoxin B1 [PMID 27153756]; aristolochic acid A [PMID 33212167]; atrazine [PMID 22378314, 29505797]; benzo[a]pyrene [PMID 20127859, 26238291, 27901495]; bisphenol A [PMID 25181051, 29275510]; caffeine [PMID 35688186]; cisplatin [PMID 27392435, 27594783]; copper(II) sulfate [PMID 19549813]; cyclosporin A [PMID 25562108, 27989131]; dorsomorphin [PMID 27188386]; lipopolysaccharide [PMID 26667767]; mercury dichloride [PMID 27188386]; methyl methanesulfonate [PMID 23649840]; paracetamol [PMID 21420995]; quercetin [PMID 21632981]; sodium arsenite [PMID 29301061]; sunitinib [PMID 31533062]; thimerosal [PMID 27188386]; trichostatin A [PMID 24935251]; valproic acid [PMID 24383497, 24935251, 26272509, 27188386, 29154799]; vorinostat [PMID 27188386].